MNXR166761: tyrosine N-monooxygenase

Reaction: 2 reduced [NADPH--hemoprotein reductase] (MNXM1090405) + 2 O2 (MNXM735438) + L-tyrosine (MNXM76) = 2 oxidized [NADPH--hemoprotein reductase] (MNXM1090406) + CO2 (MNXM13) + (E)-4-hydroxyphenylacetaldehyde oxime (MNXM725973) + 3 H2O (WATER)
Not balanced or not checked.
Compounds:
- reduced [NADPH--hemoprotein reductase] (MNXM1090405; rheaG:11964)
- O2 (MNXM735438; chebi:15379), O2, charge 0, SMILES O=O
- L-tyrosine (MNXM76; chebi:58315), C9H11NO3, charge 0, SMILES [NH3+][C@@H](CC1=CC=C(O)C=C1)C(=O)[O-]
- oxidized [NADPH--hemoprotein reductase] (MNXM1090406; rheaG:11965)
- CO2 (MNXM13; chebi:16526), CO2, charge 0, SMILES O=C=O
- (E)-4-hydroxyphenylacetaldehyde oxime (MNXM725973; chebi:15666), C8H9NO2, charge 0, SMILES O/N=C/CC1=CC=C(O)C=C1
- H2O (WATER; mnx:WATER), H2O, charge 0, SMILES [H]O[H]
EC numbers: 1.14.14.36 (tyrosine N-monooxygenase)

The same reaction in each source database:
- Rhea 32311: L-tyrosine + 2 reduced [NADPH--hemoprotein reductase] + 2 O2 = (E)-4-hydroxyphenylacetaldehyde oxime + 2 oxidized [NADPH--hemoprotein reductase] + CO2 + 3 H2O + 2 H(+)
